# metS to yabD operon

Organism: Bacillus subtilis 168
Source: SubtiWiki

Genes in order:
1. metS (BSU_00380): methionyl-tRNA synthetase
2. yabD (BSU_00390): putative metal-dependent hydrolase

Repressed by: spo0A
